Organism: Homo sapiens
EC: 1.1.1.27
Location: Cytoplasm
General function: Involved in oxidoreductase activity, acting on the CH-OH group of donors, NAD or NADP as acceptor
Specific function: Displays an lactate dehydrogenase activity. Significantly increases the transcriptional activity of JUN, when overexpressed.
Domains: Ldh_1_C (PF02866), Ldh_1_N (PF00056)

## Reactions
reaction R00703 (experimental data)
reaction R01000 (experimental data)
reaction R03104 (experimental data)

## Associated metabolites
3-Mercaptolactic acid; 3-Mercaptopyruvic acid; Pyruvic acid; L-Lactic acid; 2-Hydroxybutyric acid; 2-Ketobutyric acid; NAD; NADH; Hydrogen Ion

## Pathways
Beta-mercaptolactate-cysteine disulfiduria (SMP00499); Cysteine and methionine metabolism (map00270); Cysteine Metabolism (SMP00013); Cystinosis, ocular nonnephropathic (SMP00722); Fructose-1,6-diphosphatase deficiency (SMP00562); Glycogen Storage Disease Type 1A (GSD1A) or Von Gierke Disease (SMP00374); Glycogenosis, Type IA. Von gierke disease (SMP00581); Glycogenosis, Type IB (SMP00573); Glycogenosis, Type IC (SMP00574); Glycolysis / Gluconeogenesis (map00010); Glycolysis / Gluconeogenesis (map00010); Leigh Syndrome (SMP00196); Phosphoenolpyruvate carboxykinase deficiency 1 (PEPCK1) (SMP00560); Primary hyperoxaluria II, PH2 (SMP00558); Propanoate metabolism (map00640); Pyruvate Decarboxylase E1 Component Deficiency (PDHE1 Deficiency) (SMP00334); Pyruvate Dehydrogenase Complex Deficiency (SMP00212); pyruvate fermentation to lactate; Pyruvate kinase deficiency (SMP00559); Pyruvate metabolism (map00620); Pyruvate metabolism (map00620); Triosephosphate isomerase (SMP00563); Warburg Effect (SMP00654)

## Gene Ontology
Biological process: cellular carbohydrate metabolic process; glycolysis
Cellular component: cytoplasm
Component: cell part; intracellular part; cytoplasm
Function: binding; catalytic activity; oxidoreductase activity; oxidoreductase activity, acting on ch-oh group of donors; oxidoreductase activity, acting on the ch-oh group of donors, nad or nadp as acceptor; lactate dehydrogenase activity; l-lactate dehydrogenase activity
Molecular function: nucleotide binding; L-lactate dehydrogenase activity
Process: metabolic process; primary metabolic process; carbohydrate metabolic process; cellular carbohydrate metabolic process; small molecule metabolic process; alcohol metabolic process; monosaccharide metabolic process; hexose metabolic process; glucose metabolic process; oxidation reduction; glucose catabolic process; glycolysis

## References
PMID 14702039, PMID 18351441

Protein: L-lactate dehydrogenase A-like 6A (gene LDHAL6A, UniProt Q6ZMR3, HMDBP00893, locus 11p15.1)